Reaction: CMP (MNXM1103302) + an alpha-Kdo-(2->4)-alpha-Kdo-(2->6)-[lipid IVA] (MNXM1562936) + 3 H(+) (MNXM1) = CMP-3-deoxy-alpha-D-manno-octulosonic acid (MNXM1364524) + an alpha-Kdo-(2->6)-[lipid IVA] (MNXM1562939)
Mass and charge balanced.
Compounds:
- CMP (MNXM1103302; chebi:60377), C9H12N3O8P, charge -2, SMILES NC1=NC(=O)N([C@@H]2O[C@H](COP(=O)([O-])[O-])[C@@H](O)[C@H]2O)C=C1
- an alpha-Kdo-(2->4)-alpha-Kdo-(2->6)-[lipid IVA] (MNXM1562936; metacycM:Kdo-2-4-Kdo-2-6-Lipid-IVA), C44H64N2O37P2*4, charge -6, SMILES [*]C[C@@H](O)CC(=O)N[C@H]1[C@H](OC[C@H]2O[C@H](OP(=O)([O-])[O-])[C@H](NC(=O)C[C@H](O)C[*])[C@@H](OC(=O)C[C@H](O)C[*])[C@@H]2O)O[C@H](CO[C@]2(C(=O)[O-])C[C@@H](O[C@]3(C(=O)[O-])C[C@@H](O)[C@@H](O)[C@@H]([C@H](O)CO)O3)[C@@H](O)[C@@H]([C@H](O)CO)O2)[C@@H](OP(=O)([O-])[O-])[C@@H]1OC(=O)C[C@H](O)C[*]
- H(+) (MNXM1; mnx:PROTON), H, charge 1, SMILES [H+]
- CMP-3-deoxy-alpha-D-manno-octulosonic acid (MNXM1364524; chebi:18014), C17H26N3O15P, charge 0, SMILES NC1=NC(=O)N([C@@H]2O[C@H](COP(=O)(O)O[C@]3(C(=O)O)C[C@@H](O)[C@@H](O)[C@@H]([C@H](O)CO)O3)[C@@H](O)[C@H]2O)C=C1
- an alpha-Kdo-(2->6)-[lipid IVA] (MNXM1562939; metacycM:Kdo-2-6-Lipid-IVA), C36H53N2O30P2*4, charge -5, SMILES [*]C[C@@H](O)CC(=O)N[C@H]1[C@H](OC[C@H]2O[C@H](OP(=O)([O-])[O-])[C@H](NC(=O)C[C@H](O)C[*])[C@@H](OC(=O)C[C@H](O)C[*])[C@@H]2O)O[C@H](CO[C@]2(C(=O)[O-])C[C@@H](O)[C@@H](O)[C@@H]([C@H](O)CO)O2)[C@@H](OP(=O)([O-])[O-])[C@@H]1OC(=O)C[C@H](O)C[*]

The same reaction in each source database:
- MetaCyc: CMP-3-deoxy-beta-D-manno-octulosonate + an alpha-Kdo-(2->6)-[lipid IVA] => an alpha-Kdo-(2->4)-alpha-Kdo-(2->6)-[lipid IVA] + CMP + H+

Names: (Kdo)-lipid IVA 3-deoxy-D-manno-octulosonic acid transferase
EC numbers: 2.4.99.13 ((Kdo)-lipid IVA 3-deoxy-D-manno-octulosonic acid transferase)
Source identifiers: MetaCyc RXN-22487
MetaNetX MNXR199341
